Rivaroxaban Drug Metabolism (SMP0130818, PW132486)

Organism: Homo sapiens
Category: Metabolite Pathway / Metabolic

Summary
Rivaroxaban is a drug that is not metabolized by the human body as determined by current research and biotransformer analysis. Rivaroxaban passes through the liver and is then excreted from the body mainly through the kidney.

Proteins
Solute carrier organic anion transporter family member 1B1 (SLCO1B1, Q9Y6L6)

Compounds and other labels in the diagram
Liver

References
PMID 29126136, PMID 10358072, PMID 10601278, PMID 10644574